Organisms with evidence: Homo sapiens
Source: MetaCyc

Steps:
1. bupropion => 3-chlorobenzoate
   no enzyme is linked to this step in the database
2. 3-chlorobenzoate + glycine => m-chlorohippurate + H2O
   no enzyme is linked to this step in the database
3. bupropion + a reduced unknown electron carrier => threohydrobupropion + an oxidized unknown electron carrier (EC 1.1.-.-)
   no enzyme is linked to this step in the database
4. bupropion + a reduced [NADPH-hemoprotein reductase] + oxygen => hydroxybupropion + an oxidized [NADPH-hemoprotein reductase] + H2O (EC 1.14.14.1)
   enzyme: bupropion hydroxylase [Homo sapiens], encoded by CYP2B6 (P20813); cofactors: NADPH; inhibited by 2-phenyl-2-(1-piperdinyl)propane; located in endoplasmic reticulum membrane
5. bupropion + a reduced unknown electron carrier => erythrohydrobupropion + an oxidized unknown electron carrier (EC 1.1.-.-)
   no enzyme is linked to this step in the database

Genes (1): CYP2B6

This is the pathway bupropion degradation

Identifier: PWY66-241
Pathway class: Degradation/Utilization/Assimilation - Other
Expected taxonomic range: Mammalia
